MYCN: innate immunity interactions
Curated in InnateDB. Organism: Homo sapiens.

- GRK5 physically associates with MYCN (physical association). pull down, epithelial cell, breast adenocarcinoma cell line, PMID 22952844